MNXR115803: D-arabinose 1-dehydrogenase (NAD(+))

Reaction: NADH + H(+) + D-arabinono-1,4-lactone = D-arabinofuranose + NAD(+)
Mass and charge balanced.
EC numbers: 1.1.1.116 (D-arabinose 1-dehydrogenase (NAD(+)))

The same reaction in each source database:
- MetaCyc D-ARABINOSE-1-DEHYDROGENASE-RXN: D-arabinofuranose + NAD+ => H+ + NADH + D-arabinono-1,4-lactone
- ModelSEED rxn40775: NAD + D-arabinofuranose = NADH + H+ + D-Arabinono-1,4-lactone
